Regulated entity: tRNA(Asp)
Type: small molecule
Organism: Homo sapiens
Identifier: CHEBI:29186

Curated causal relations that act on it:
1. Nucleolar ribonuclease P complex (complex: RPP25, RPP40, POP7, RPP14, POP4, RPP38, RPP30, RPP21, POP1, POP5) up-regulates the quantity of tRNA(Asp) (small molecule) by chemical modification.
  Evidence (PMID 30454648; Homo sapiens): Ribonuclease (RNase) P is a ubiquitous ribozyme that cleaves the 5' leader from precursor tRNAs. Here, we report cryo-electron microscopy structures of the human nuclear RNase P alone and in complex with tRNAVal. Human RNase P is a large ribonucleoprotein complex that contains 10 protein components and one catalytic RNA.
2. RNA Polymerase III (complex: POLR3A, POLR1C, POLR3G, CRCP, POLR3D, POLR1D, POLR2E, POLR2H, POLR2K, POLR2F, POLR2L, POLR3C, POLR3F, POLR3E, POLR3B, POLR3K, POLR3H) up-regulates the quantity of tRNA(Asp) (small molecule) by chemical modification.
  Evidence (PMID 27911719; Homo sapiens): RNAPIII is specialized for transcription of short, abundant nonprotein-coding RNA transcripts. In addition to all tRNAs, RNAPIII transcribes the 5S rRNA and other essential RNAs, including the U6 small nuclear RNA (snRNA), the snR52 small nucleolar RNA and the RNA components of the signal recognition particle (SRP1) and RNase P (RPR1)
3. Multiaminoacyl-tRNA synthetase (complex: EEF1E1, EPRS1, DARS1, IARS1, QARS1, RARS1, MARS1, AIMP1, AIMP2, KARS1, LARS1) down-regulates the quantity of tRNA(Asp) (small molecule) by chemical modification.
  Evidence (PMID 28271488; Homo sapiens): Aminoacyl-tRNA synthetases (AARSs) are essential enzymes that specifically aminoacylate one tRNA molecule by the cognate amino acid. In mammals, nine synthetases, those specific for amino acids Arg, Asp, Gln, Glu, Ile, Leu, Lys, Met and Pro, associate into a multi-aminoacyl-tRNA synthetase complex, an association which is believed to play a key role in the cellular organization of translation, but also in the regulation of the translational and nontranslational functions of these enzymes.